Fatty acid biosynthesis in Dichelobacter nodosus (strain VCS1703A)

Class: Lipid metabolism

Member: Acyl carrier protein, gene acpP (DNO_1210), UniProt A5EXE0
  Location: Cytoplasm
  Function: Carrier of the growing fatty acid chain in fatty acid biosynthesis.
  Evidence for the pathway: by sequence model
Member: Beta-ketoacyl-[acyl-carrier-protein] synthase III, gene fabH (DNO_1207), UniProt A5EXD7, EC 2.3.1.180
  malonyl-[ACP] + acetyl-CoA + H(+) = 3-oxobutanoyl-[ACP] + CO2 + CoA [RHEA:12080]
  Location: Cytoplasm
  Evidence for the pathway: by sequence model
